CMP-3-deoxy-D-manno-octulosonate biosynthesis in Sinorhizobium medicae (strain WSM419) (Ensifer medicae)

Class: Nucleotide-sugar biosynthesis

Sub-pathway: CMP-3-deoxy-D-manno-octulosonate from 3-deoxy-D-manno-octulosonate and CTP
Step 1 of 1: 3-deoxy-manno-octulosonate cytidylyltransferase, gene kdsB (Smed_3427), UniProt A6UF15, EC 2.7.7.38
  3-deoxy-alpha-D-manno-oct-2-ulosonate + CTP = CMP-3-deoxy-beta-D-manno-octulosonate + diphosphate [RHEA:23448]
  Location: Cytoplasm
  Evidence for the pathway: by sequence model
